Relations of Homo sapiens KDM4A-AS1 in Comparative Toxicogenomics Database, through Pathway Commons

KDM4A-AS1 is affected by 17beta-estradiol [PMID 36828454]; sodium arsenite [PMID 34032870]; zearalenone [PMID 36828454].